Dopamine release in the brain, decreased
Key event 1388, AOP-Wiki

Level of organisation: Tissue
Upstream events: 7α-hydroxypregnenolone synthesis in the brain, decreased
Downstream events: Locomotor activity, decreased; Sexual behavior, decreased
Taxa (evidence): Vertebrates
Life stages: All life stages
Sex: Mixed (high)

Part of:
- Inhibition of CYP7B activity leads to decreased reproductive success via decreased locomotor activity (AOP 218, as key event)
- Inhibition of CYP7B activity leads to decreased reproductive success via decreased sexual behavior (AOP 219, as key event)

How it works:
Dopamine is a monoamine, catecholaminergic neurotransmitter synthesized in the brain and the kidney from precursor L-DOPA (Carlsson et al., 1957). It is synthesized in neuron cells, stored in vesicules nearby the synaps, and is released into the synaptic cleft after excitation of the neuron. Once released, it can bind D1-like or D2-like G protein receptor which have different effects (Stoof and Kebabia, 1984; Vallender et al., 2010).
It is conserved among vertabrates and regulates neural activity, behavior and gene expression. The main impacts are related to voluntary movement, feeding, and reward.
In birds, fish, and other vertebrates, dopaminergic neurons located in mesencephalic region (VTA, SN) project to the telencephalon, a region of the brain rich in D1 and D2 receptors (Hara et al., 2007; Ball et al., 1995; Levens et al., 2000).

How it is measured or detected:
In vitro
To measure the ability of a molecule to stimulate dopamine release, brain can be incubated in physiological saline in presence of a presumptive activator (e.g. 7α-hydroxypregnenolone, a neurosteroid) and dopamine concentration in saline is measured by HPLC-ECD (Matsunaga et al., 2004).
In vivo
To measure the concentration of dopamine in the brain in vivo, freshly collected brain can be homogenized and dopamine concentration can be analyzed using HPLC-ECD (ECD-300, Eicom).

Taxonomic applicability:
Dopamine is used as a neurotransmitter in multicellular animals (Barron et al., 2010). Across a wide range of vertebrates, dopamine has an "activating" effect on behavior-switching and response selection, comparable to its effect in mammals.

References:
Barron, A.B., Sovik, E., and Cornish, J.L. (2010). The roles of dopamine and related compounds in reward-seeking behavior across animal phyla. Front Behav Neurosci 4, 163.
Carlsson, A., Lindqvist, M., and Magnusson, T. (1957). 3,4-Dihydroxyphenylalanine and 5-hydroxytryptophan as reserpine antagonists. Nature 180, 1200.
Matsunaga, M., Ukena, K., Baulieu, E.E., and Tsutsui, K. (2004). 7alpha-Hydroxypregnenolone acts as a neuronal activator to stimulate locomotor activity of breeding newts by means of the dopaminergic system. Proc Natl Acad Sci U S A 101, 17282-17287.
Stoof, J.C., and Kebabian, J.W. (1984). Two dopamine receptors: biochemistry, physiology and pharmacology. Life Sci 35, 2281-2296.
Vallender, E.J., Xie, Z., Westmoreland, S.V., and Miller, G.M. (2010). Functional evolution of the trace amine associated receptors in mammals and the loss of TAAR1 in dogs. BMC Evol Biol 10, 51.